# trans,trans-1,4-Diphenyl-1,3-butadiene
KEGG compound C14761

Properties:
  Formula: C16H14
  Exact mass: 206.1096
  Mol weight: 206.2824

Cross-references:
  PubChem: 17395759
  ChEBI: 35100
  NIKKAJI: J149.735I
